Curated chemical-gene interactions, Comparative Toxicogenomics Database
Organism: Rattus norvegicus

The compound binds to protein:
- Hsp90aa1, Hsp90ab1 (PMID 21749116)

The compound results in increased expression of mRNA:
- Hspa1a (PMID 19723345)

The compound results in increased expression of protein:
- Hspa1a (PMID 19723345)

The compound results in decreased expression of mRNA:
- Nos2 (PMID 11835313)

Interactions in context:
- the compound inhibits the reaction [Tetrachlorodibenzodioxin results in increased activity of [[CEBPB protein binds to CEBPB protein] which binds to PTGS2 promoter]] (PMID 11133817)
- the compound inhibits the reaction [Tetrachlorodibenzodioxin inhibits the reaction [EGF protein binds to EGFR protein]] (PMID 9605431)
- [the compound results in increased expression of HSPA1A protein] which results in decreased susceptibility to Gentamicins (PMID 19723345)
- the compound inhibits the reaction [IL1B protein results in decreased expression of VLDLR protein] (PMID 15808840)
- the compound inhibits the reaction [Lipopolysaccharides results in increased expression of NOS2 protein] (PMID 15583003)
- Quercetin inhibits the reaction [the compound results in decreased expression of NOS2 mRNA] (PMID 11835313)
- the compound promotes the reaction [Adenosine Triphosphate results in increased activity of P2RX1] (PMID 11930156)
- the compound inhibits the reaction [Tetrachlorodibenzodioxin results in increased expression of PTGS2 mRNA] (PMID 11133817)
- the compound inhibits the reaction [Tetrachlorodibenzodioxin results in increased localization of SRC protein] (PMID 10401681)
- the compound affects the reaction [Capsaicin results in increased activity of TRPV1] (PMID 11930156)

Compound: geldanamycin (MeSH C001277)
